UDP-N-acetyl-alpha-D-glucosamine biosynthesis in Salmonella paratyphi A (strain AKU_12601)

Class: Nucleotide-sugar biosynthesis

Sub-pathway: N-acetyl-alpha-D-glucosamine 1-phosphate from alpha-D-glucosamine 6-phosphate (route II)
Step 2 of 2: Bifunctional protein GlmU, gene glmU (SSPA3456), UniProt B5BIN3, EC 2.7.7.23, 2.3.1.157
  alpha-D-glucosamine 1-phosphate + acetyl-CoA = N-acetyl-alpha-D-glucosamine 1-phosphate + CoA + H(+) [RHEA:13725]
  N-acetyl-alpha-D-glucosamine 1-phosphate + UTP + H(+) = UDP-N-acetyl-alpha-D-glucosamine + diphosphate [RHEA:13509]
  Cofactors: Mg(2+)
  Location: Cytoplasm
  Evidence for the pathway: by sequence model

Sub-pathway: UDP-N-acetyl-alpha-D-glucosamine from N-acetyl-alpha-D-glucosamine 1-phosphate
Step 1 of 1: Bifunctional protein GlmU, gene glmU (SSPA3456), UniProt B5BIN3, EC 2.7.7.23, 2.3.1.157
  alpha-D-glucosamine 1-phosphate + acetyl-CoA = N-acetyl-alpha-D-glucosamine 1-phosphate + CoA + H(+) [RHEA:13725]
  N-acetyl-alpha-D-glucosamine 1-phosphate + UTP + H(+) = UDP-N-acetyl-alpha-D-glucosamine + diphosphate [RHEA:13509]
  Cofactors: Mg(2+)
  Location: Cytoplasm
  Function: Catalyzes the last two sequential reactions in the de novo biosynthetic pathway for UDP-N-acetylglucosamine (UDP-GlcNAc). The C-terminal domain catalyzes the transfer of acetyl group from acetyl coenzyme A to glucosamine-1-phosphate (GlcN-1-P) to produce N-acetylglucosamine-1-phosphate (GlcNAc-1-P), which is converted into UDP-GlcNAc by the transfer of uridine 5-monophosphate (from uridine 5-triphosphate), a reaction catalyzed by the N-terminal domain.
  Evidence for the pathway: by sequence model
